Causal activity model. Organism: Saccharomyces cerevisiae S288C.

1. phospholipid binding, enabled by VPS13 [PMID 28122955]
   part of: Golgi to endosome transport [PMID 28122955]

Gene products: VPS13

Model: Vps13p binds lipids